Reaction: ATP + D-Gluconate <-> ADP + 6-Phospho-D-gluconate (SABIO-RK)

Sus scrofa: gluconokinase (EC 2.7.1.12). Source: Hog kidney gluconokinase (PMID 13416223).
  ATP + D-Gluconate => ADP + 6-Phospho-D-gluconate; tissue kidney; activated by Mg2+; inhibited by Cu2+; concentration(D-Gluconate) 0.0025 M, concentration(ATP) 0.01 M, IC50(Cu2+) 0.0005 M, concentration(Mg2+) 0.005 M, concentration(Enzyme) 2e-07 M s^-1
  D-Gluconate + ATP => ADP + 6-Phospho-D-gluconate; tissue kidney; activated by Mg2+; rate law Michaelis-Menten; pH 6.2, 34 °C; concentration(ATP) 0.01 M, concentration(unknown compound) 1.833e-06 katal l^-1, concentration(D-Gluconate) 0.0001 to 0.003 M, concentration(Mg2+) 0.006 M, Km(D-Gluconate) 0.00014 M